Functional roles, each with the reactions it catalyses.

Serine hydroxymethyltransferase (EC 2.1.2.1)
  rxn00692: H2O + Glycine + 5-10-Methylenetetrahydrofolate <=> L-Serine + Tetrahydrofolate
Glutamate formiminotransferase (EC 2.1.2.5)
  rxn01641: L-Glutamate + 5-Formiminotetrahydrofolate <=> Tetrahydrofolate + N-Formimino-L-glutamate
Formiminoglutamic iminohydrolase (EC 3.5.3.13)
  rxn01640: H2O + N-Formimino-L-glutamate => NH3 + N-Formyl-L-glutamate
N-formylglutamate deformylase (EC 3.5.1.68)
  rxn00375: H2O + N-Formyl-L-glutamate => L-Glutamate + Formate
N-formylglutamate deformylase (EC 3.5.1.68) [alternative form]
  rxn00375: H2O + N-Formyl-L-glutamate => L-Glutamate + Formate
Formiminoglutamase (EC 3.5.3.8)
  rxn01639: L-Glutamate + Formamide => H2O + N-Formimino-L-glutamate
Histidine ammonia-lyase (EC 4.3.1.3)
  rxn00867: L-Histidine <=> NH3 + Urocanate
Urocanate hydratase (EC 4.2.1.49)
  rxn02085: 4-Imidazolone-5-propanoate <=> H2O + Urocanate
Methenyltetrahydrofolate cyclohydrolase (EC 3.5.4.9)
  rxn00907: NADP + 5-10-Methylenetetrahydrofolate <=> NADPH + 5-10-Methenyltetrahydrofolate
  rxn01211: H2O + 5-10-Methenyltetrahydrofolate <=> H+ + 10-Formyltetrahydrofolate
Imidazolonepropionase (EC 3.5.2.7)
  rxn01642: H2O + 4-Imidazolone-5-propanoate => N-Formimino-L-glutamate
5-formyltetrahydrofolate cyclo-ligase (EC 6.3.3.2)
  rxn01653: ATP + 5-Formyltetrahydrofolate => ADP + Phosphate + 5-10-Methenyltetrahydrofolate
Formiminotetrahydrofolate cyclodeaminase (EC 4.3.1.4)
  rxn01654: NH3 + 5-10-Methenyltetrahydrofolate => 2 H+ + 5-Formiminotetrahydrofolate

These steps belong to the SEED subsystem Experimental - Histidine Degradation.
Class: Experimental Subsystems > Plant-Prokaryote DOE project